A human disease entry

Genes:
- FLNA (filamin A)

Name of this disease: X-linked cardiac valvular dysplasia
KEGG disease H02230
Also called: X-linked myxomatous valvular dystrophy
Category: Congenital malformation

X-linked cardiac valvular dysplasia is characterized by mitral valve dystrophy frequently associated with degeneration of the aortic valves affecting males and, to a lower severity, females. It has been reported that mutations in FLNA encoding filamin A cause this disease.

Parent group:
- Mitral valve prolapse

Classification:
- Human diseases in ICD-11 classification > 20 Developmental anomalies > Structural developmental anomalies primarily affecting one body system > Structural developmental anomalies of the circulatory system > Structural developmental anomaly of heart or great vessels > LA87  Congenital anomaly of an atrioventricular valve or atrioventricular septum

Cross-references:
- ICD-11: LA87
- MeSH: C535576
- OMIM: 314400

References:
- Kyndt F et al. Mutations in the gene encoding filamin A as a cause for familial cardiac valvular dystrophy. Circulation 115:40-9 (2007) doi:10.1161/CIRCULATIONAHA.106.622621
- Trochu JN et al. Clinical characteristics of a familial inherited myxomatous valvular dystrophy mapped to Xq28. J Am Coll Cardiol 35:1890-7 (2000) doi:10.1016/S0735-1097(00)00617-3
